SYT9 (synaptotagmin IX)
Signalling relations curated in SPIKE. Organism: Homo sapiens.

- Interacts with: SNAP25 (IP) [PMID 16189514]